Equation: (S)-reticuline + reduced [NADPH--hemoprotein reductase] + O2 = 1,2-dehydroreticuline + oxidized [NADPH--hemoprotein reductase] + 2 H2O + H(+)
Left side:
- (S)-reticuline [(S)-reticulinium(1+)]: CHEBI:57873; formula C19H24NO4, charge 1; SMILES COc1ccc(C[C@H]2c3cc(O)c(OC)cc3CC[NH+]2C)cc1O
- reduced [NADPH--hemoprotein reductase]: GENERIC:11964; reactive part FMNH2 (CHEBI:57618)
- O2 [dioxygen]: CHEBI:15379; formula O2, charge 0; SMILES O=O
Right side:
- 1,2-dehydroreticuline [reticulinylium]: CHEBI:18363; formula C19H22NO4, charge 1; SMILES COc1ccc(CC2=[N+](C)CCc3cc(OC)c(O)cc32)cc1O
- oxidized [NADPH--hemoprotein reductase]: GENERIC:11965; reactive part FMN (CHEBI:58210)
- H(+) [hydron]: CHEBI:15378; formula H, charge 1; SMILES [H+]
- 2 x H2O [water]: CHEBI:15377; formula H2O, charge 0; SMILES O
Reaction SMILES (left to right): COC1=CC=C(C[C@H]2C3=C(C=C(OC)C(O)=C3)CC[NH+]2C)C=C1O.CC1=C(C)C=C2C(=C1)NC1=C(NC(=O)NC1=O)N2C[C@H](O)[C@H](O)[C@H](O)COP(=O)([O-])[O-].O=O>>COC1=CC2=C(C=C1O)C(CC1=CC(O)=C(OC)C=C1)=[N+](C)CC2.CC1=C(C)C=C2C(=C1)/N=C1/C(=O)[N-]C(=O)N=C1N2C[C@H](O)[C@H](O)[C@H](O)COP(=O)([O-])[O-].[H]O[H].[H]O[H].[H+]
Status: approved, chemically balanced.

Enzymes curated in Swiss-Prot (1 proteins, 1 organisms):
- Papaver somniferum (Opium poppy): STORR (P0DKI7; experimental; PMID:26113639)

Literature: PMID:26147354, PMID:26113639, PMID:15110683

Enzyme classification: EC 1.14.19.54, 1,2-dehydroreticuline synthase
Cross-references: MetaCyc RXN-8142
Rhea entry RHEA:56308.
